Inactive Canonical Wnt/Beta-Catenin Signaling Pathway
Advances in Regenerative Dentistry: A Systematic Review of Harnessing Wnt/β-Catenin in Dentin-Pulp Regeneration. Mariam Amir, et al. Cells. 2024 Jul;13(13). PMC11240772, F2

Inactive Canonical Wnt/β-Catenin Signaling Pathway. Cadherin activates AXIN mediated with the help of α and β-catenin and triggers gene expression

Possible Homo sapiens genes, matched automatically to the figure's text: CTNNB1, LRP5, LRP6, APC
